Reaction: a pseudouridine1911/1915/1917 in 23S rRNA (MNXM14410) = a 23S rRNA uridine1911/1915/1917 (MNXM14416)
Mass and charge balanced.
Compounds:
- a pseudouridine1911/1915/1917 in 23S rRNA (MNXM14410; metacycM:23S-rRNA-pseudouridine1911-1915-1917), C9H10N2O12P2*2, charge -2, SMILES [*]OP(=O)([O-])OC[C@H]1O[C@@H](C2=CNC(=O)NC2=O)[C@H](O)[C@@H]1OP(=O)([O-])O[*]
- a 23S rRNA uridine1911/1915/1917 (MNXM14416; metacycM:23S-rRNA-uridine1911-1915-1917), C9H10N2O12P2*2, charge -2, SMILES [*]OP(=O)([O-])OC[C@H]1O[C@@H](N2C=CC(=O)NC2=O)[C@H](O)[C@@H]1OP(=O)([O-])O[*]

The same reaction in each source database:
- MetaCyc: a 23S rRNA uridine1911/1915/1917 => a pseudouridine1911/1915/1917 in 23S rRNA
- ModelSEED: 23S-rRNA-uridine1911-1915-1917 = 23S-rRNA-pseudouridine1911-1915-1917

Names: 23S rRNA pseudouridine1911/1915/1917 synthase; 23S rRNA-uridine1911/1915/1917 uracil mutase; RXN-11837.c; RluD; pseudouridine synthase RluD; 23S rRNA pseudouridine(1911/1915/1917) synthase
EC numbers: 5.4.99.23 (23S rRNA pseudouridine(1911/1915/1917) synthase)
Source identifiers: MetaCyc RXN-11837, ModelSEED rxn22177
MetaNetX MNXR117184
